Pathway figure: Development of Photoremovable Linkers as a Novel Strategy to Improve the Pharmacokinetics of Drug Conjugates and Their Potential Application in Antibody–Drug Conjugates for Cancer Therapy
Paper: PMC9230074
Possible Mus musculus genes, matched automatically to the figure's text: Och, hs, H20, oh
